EC 3.4.23.B5: murine leukemia virus protease (BRENDA) (part 1 of 2)
Reaction: processing of viral polyprotein. The retroviral protease is essential for virus replication, by processing of viral Gag and Gag-Pol polyproteins
Class: Hydrolases > Acting on peptide bonds (peptidases) > Aspartic endopeptidases
Synonyms: MLV PR, MLV protease, MLV retropepsin, MMLV protease, Mo-MuLV PR, Mo-MuLV protease, Moloney MLV retropepsin, Moloney murine leukemia virus protease, Moloney murine leukemia virus retropepsin, More, MuLV 4070A, MuLV proteinase, murine leukemia virus protease, viral protease, vPR

Boross, P.; Bagossi, P.; Copeland, T.D.; Oroszlan, S.; Louis, J.M.; Tozser, J. Effect of substrate residues on the P2' preference of retroviral proteinases (1999), Eur. J. Biochem., 264, 921-929.
Organisms: Moloney murine leukemia virus
Substrates and products: VSQNYPIVQ + H2O -> VSQNY + PIVQ

Shinnick, T.M.; Lerner, R.A.; Sutcliffe, J.G. Nucleotide sequence of Moloney murine leukaemia virus (1981), Nature, 293, 543-548.
Organisms: Moloney murine leukemia virus
Protein: gag-pol (P03355)

Georgiadis, M.M.; Jessen, S.M.; Ogata, C.M.; Telesnitsky, A.; Goff, S.P.; Hendrickson W.A. : Mechanistic implications from the structure of a catalytic fragment of Moloney murine leukemia virus reverse transcriptase (1995), Structure, 3, 879-892.
Organisms: Moloney murine leukemia virus
Protein: gag-pol (P03355)

Menendez-Arias, L.; Weber, I.T.; Oroszlan, S. Mutational analysis of the substrate binding pocket of murine leukemia virus protease and comparison with human immunodeficiency virus proteases (1995), J. Biol. Chem., 270, 29162-29168.
Organisms: Moloney murine leukemia virus
Substrates and products: VIQNYPIVQ + H2O -> VIQNY + PIVQ; VSQNYPIVQ + H2O -> VSQNY + PIVQ; VSQNYPLVQ + H2O -> VSQNY + PLVQ
KM: 0.01 mM for VSQNYPLVQ (pH 6.0, 37°C, mutant enzyme V54I); 0.019 mM for VSQNYPLVQ (pH 6.0, 37°C, wild-type enzyme); 0.029 mM for VSQNYPLVQ (pH 6.0, 37°C, mutant enzyme A57I); 0.036 mM for VIQNYPIVQ (pH 6.0, 37°C, mutant enzyme A57I); 0.039 mM for VIQNYPIVQ (pH 6.0, 37°C, wild-type enzyme); 0.041 mM for VSQNYPIVQ (pH 6.0, 37°C, mutant enzyme H37D); 0.049 mM for VSQNYPLVQ (pH 6.0, 37°C, mutant enzyme V39I); 0.052 mM for VSQNYPLVQ (pH 6.0, 37°C, mutant enzyme V39I/V54I and V39I/A57I); 0.061 mM for VIQNYPIVQ (pH 6.0, 37°C, mutant enzyme V39I/A57I); 0.074 mM for VSQNYPLVQ (pH 6.0, 37°C, mutant enzyme L92I); 0.134 mM for VIQNYPIVQ (pH 6.0, 37°C, mutant enzyme V39I); 0.174 mM for VIQNYPIVQ (pH 6.0, 37°C, mutant enzyme L92I); 0.234 mM for VSQNYPIVQ (pH 6.0, 37°C, mutant enzyme V54I); 0.261 mM for VSQNYPIVQ (pH 6.0, 37°C, wild-type enzyme); 0.265 mM for VSQNYPIVQ (pH 6.0, 37°C, mutant enzyme E15R); 0.268 mM for VSQNYPIVQ (pH 6.0, 37°C, mutant enzyme V39I); 0.287 mM for VSQNYPIVQ (pH 6.0, 37°C, mutant enzyme V39I/V54I); 0.29 mM for VSQNYPIVQ (pH 6.0, 37°C, mutant enzyme Y63V); 0.356 mM for VSQNYPIVQ (pH 6.0, 37°C, mutant enzyme A57I); 0.456 mM for VSQNYPIVQ (pH 6.0, 37°C, mutant enzyme V39I/A57I); 1.238 mM for VSQNYPIVQ (pH 6.0, 37°C, mutant enzyme L92I); 2.046 mM for VSQNYPIVQ (pH 6.0, 37°C, mutant enzyme W53I)
kcat: 0.003 s-1 for VSQNYPLVQ (pH 6.0, 37°C, mutant enzyme V39I/A57I); 0.012 s-1 for VIQNYPIVQ (pH 6.0, 37°C, mutant enzyme H37D); 0.023 s-1 for VSQNYPLVQ (pH 6.0, 37°C, mutant enzyme H37D); 0.0442 s-1 for VSQNYPIVQ (pH 6.0, 37°C, mutant enzyme L92I); 0.062 s-1 for VSQNYPLVQ (pH 6.0, 37°C, mutant enzyme A57I); 0.065 s-1 for VIQNYPIVQ (pH 6.0, 37°C, mutant enzyme V39I/A57I); 0.072 s-1 for VSQNYPIVQ (pH 6.0, 37°C, mutant enzyme V39I/A57I); 0.075 s-1 for VSQNYPIVQ (pH 6.0, 37°C, mutant enzyme H37D); 0.11 s-1 for VSQNYPLVQ (pH 6.0, 37°C, mutant enzyme V39I/V54I); 0.12 s-1 for VIQNYPIVQ (pH 6.0, 37°C, mutant enzyme L92I); 0.2 s-1 for VSQNYPIVQ (pH 6.0, 37°C, mutant enzyme Y63V); 0.2 s-1 for VSQNYPLVQ (pH 6.0, 37°C, mutant enzyme V39I); 0.22 s-1 for VIQNYPIVQ (pH 6.0, 37°C, mutant enzyme V39I); 0.23 s-1 for VSQNYPIVQ (pH 6.0, 37°C, mutant enzyme A57I); 0.24 s-1 for VSQNYPLVQ (pH 6.0, 37°C, wild-type enzyme); 0.3 s-1 for VSQNYPIVQ (pH 6.0, 37°C, mutant enzymes E15R and W53I); 0.34 s-1 for VSQNYPLVQ (pH 6.0, 37°C, mutant enzyme L92I); 0.35 s-1 for VSQNYPIVQ (pH 6.0, 37°C, mutant enzyme V54I); 0.4 s-1 for VIQNYPIVQ (pH 6.0, 37°C, mutant enzyme A57I); 0.46 s-1 for VSQNYPIVQ (pH 6.0, 37°C, mutant enzyme V39I/V54I); 0.48 s-1 for VIQNYPIVQ (pH 6.0, 37°C, wild-type enzyme); 0.55 s-1 for VSQNYPIVQ (pH 6.0, 37°C, wild-type enzyme); 0.74 s-1 for VSQNYPIVQ (pH 6.0, 37°C, mutant enzyme V39I); 1.9 s-1 for VSQNYPLVQ (pH 6.0, 37°C, mutant enzyme V54I)
Variants: A57I (mutation has a strong influence on substrate specificity); C88T (mutant enzyme shows an increased preference for hydrophobic amino acids at P4 and P2 position in a series of VSQNYPIVQ analogs); E15R (mutant enzyme shows similar kinetic parameters to that of the mutant enzyme); G60F (mutant enzyme shows an increased preference for hydrophobic amino acids at P4 and P2 position in a series of VSQNYPIVQ analogs); H37D (mutation has a strong influence on substrate specificity); L92I (mutant enzyme shows an increased preference for hydrophobic amino acids at P4 and P2 position in a series of VSQNYPIVQ analogs); L92I (mutation has a strong influence on substrate specificity); V39I (mutant enzyme shows similar kinetic parameters to that of the mutant enzyme); V39I (mutation has a strong influence on substrate specificity); V39I/V54I (mutant enzyme shows similar kinetic parameters to that of the mutant enzyme); V54I (mutant enzyme shows similar kinetic parameters to that of the mutant enzyme); V54I (mutant enzyme shows an increased preference for hydrophobic amino acids at P4 and P2 position in a series of VSQNYPIVQ analogs); W53I (mutant enzyme shows an increased preference for hydrophobic amino acids at P4 and P2 position in a series of VSQNYPIVQ analogs); W53I/Q55G (mutant enzyme does not cleave the wild-type substrates: VSQNYPIVQ, VIQNYPIVQ and VSQNYPLVQ)
Cloning: expression in Escherichia coli, wild-type and mutant enzymes are expressed in fusion with the Schistosoma japonicum glutathione S-transferase

Menendez-Arias, L.; Weber, I.T.; Soss, J.; Harrison, R.W.; Gotte, D.; Oroszlan, S. Kinetic and modeling studies of subsites S4-S3' of Moloney murine leukemia virus protease (1994), J. Biol. Chem., 269, 16795-16801.
Organisms: Moloney murine leukemia virus
Substrates and products: QNYPIV + H2O -> QNY + PIV; SQNYPIV + H2O -> SQNY + PIV; SQNYPIVQ + H2O -> SQNY + PIVQ; VAQNYPIVQ + H2O -> VAQNY + PIVQ; VFQNYPIVQ + H2O -> VFQNY + PIVQ; VIQNYPIVQ + H2O -> VIQNY + PIVQ; VISQNYPIVQ + H2O -> VISQNY + PIVQ; VKQNYPIVQ + H2O -> VKQNY + PIVQ; VLQNYPIVQ + H2O -> VLQNY + PIVQ; VMQNYPIVQ + H2O -> VMQNY + PIVQ; VNQNYPIVQ + H2O -> VNQNY + PIVQ; VSANYPIVQ + H2O -> VSANY + PIVQ; VSDNYPIVQ + H2O -> VSDNY + PIVQ; VSFNYPIVQ + H2O -> VSFNY + PIVQ; VSGNYPIVQ + H2O -> VSGNY + PIVQ; VSKNYPIVQ + H2O -> VSKNY + PIVQ; VSLNYPIVQ + H2O -> VSLNY + PIVQ; VSLQNYPIVQ + H2O -> VSLQNY + PIVQ; VSNNYPIVQ + H2O -> VSNNY + PIVQ; VSQAYPIVQ + H2O -> VSQAY + PIVQ; VSQDYPIVQ + H2O -> VSQDY + PIVQ; VSQFYPIVQ + H2O -> VSQFY + PIVQ; VSQGYPIVQ + H2O -> VSQGY + PIVQ; VSQIYPIVQ + H2O -> VSQIY + PIVQ; VSQKYPIVQ + H2O -> VSQKY + PIVQ; VSQLNYPIVQ + H2O -> VSQLNY + PIVQ; VSQLYPIVQ + H2O -> VSQLY + PIVQ; VSQNFPIVQ + H2O -> VSQNF + PIVQ; VSQNLPIVQ + H2O -> VSQNL + PIVQ; VSQNMPIVQ + H2O -> VSQNM + PIVQ; VSQNYPAVQ + H2O -> VSQNY + PAVQ; VSQNYPFVQ + H2O -> VSQNY + PFVQ; VSQNYPIAQ + H2O -> VSQNY + PIAQ; VSQNYPIEQ + H2O -> VSQNY + PIEQ; VSQNYPIFQ + H2O -> VSQNY + PIFQ; VSQNYPIIQ + H2O -> VSQNY + PIIQ; VSQNYPIKQ + H2O -> VSQNY + PIKQ; VSQNYPILQ + H2O -> VSQNY + PILQ; VSQNYPIQQ + H2O -> VSQNY + PIQQ; VSQNYPIRQ + H2O -> VSQNY + PIRQ; VSQNYPISQ + H2O -> VSQNY + PISQ; VSQNYPIV + H2O -> VSQNY + PIV; VSQNYPIVQ + H2O -> VSQNY + PIVQ; VSQNYPLVQ + H2O -> VSQNY + PLVQ; VSQNYPVVQ + H2O -> VSQNY + PVVQ; VSQTYPIVQ + H2O -> VSQTY + PIVQ; VSQVYPIVQ + H2O -> VSQVY + PIVQ; VTQNYPIVQ + H2O -> VTQNY + PIVQ; VVQNYPIVQ + H2O -> VVQNY + PIVQ
KM: 0.0057 mM for VLQNYPIVQ (pH 6.0, 37°C); 0.011 mM for VSQIYPIVQ (pH 6.0, 37°C); 0.0137 mM for VSFNYPIVQ (pH 6.0, 37°C); 0.0187 mM for VSQLYPIVQ (pH 6.0, 37°C); 0.0308 mM for VSLQNYPIVQ (pH 6.0, 37°C); 0.0311 mM for VSQNLPIVQ (pH 6.0, 37°C); 0.0368 mM for VSQFYPIVQ (pH 6.0, 37°C); 0.0384 mM for VFQNYPIVQ (pH 6.0, 37°C); 0.0388 mM for VIQNYPIVQ (pH 6.0, 37°C); 0.0403 mM for VMQNYPIVQ (pH 6.0, 37°C); 0.048 mM for VSQNYPIFQ (pH 6.0, 37°C); 0.067 mM for VSQNYPFVQ (pH 6.0, 37°C); 0.082 mM for VVQNYPIVQ (pH 6.0, 37°C); 0.083 mM for VSQVYPIVQ (pH 6.0, 37°C); 0.0905 mM for VSQNYPILQ (pH 6.0, 37°C); 0.114 mM for VSQGYPIVQ (pH 6.0, 37°C); 0.135 mM for VSVNYPIVQ (pH 6.0, 37°C); 0.1396 mM for VSQNYPIIQ (pH 6.0, 37°C); 0.154 mM for VSQAYPIVQ (pH 6.0, 37°C); 0.183 mM for VSQTYPIVQ (pH 6.0, 37°C); 0.188 mM for VTQNYPIVQ (pH 6.0, 37°C); 0.224 mM for VSQNMPIVQ (pH 6.0, 37°C); 0.233 mM for VSGNYPIVQ (pH 6.0, 37°C); 0.242 mM for VSQNFPIVQ (pH 6.0, 37°C); 0.261 mM for VSQNYPIVQ (pH 6.0, 37°C, wild-type enzyme); 0.315 mM for QNYPIV (pH 6.0, 37°C, wild-type enzyme); 0.327 mM for VSANYPIVQ (pH 6.0, 37°C); 0.334 mM for VSDNYPIVQ (pH 6.0, 37°C); 0.405 mM for VSQNYPIV (pH 6.0, 37°C, wild-type enzyme); 0.436 mM for VSQDYPIVQ (pH 6.0, 37°C); 0.467 mM for VSQNYPLVQ (pH 6.0, 37°C); 0.475 mM for VSNNYPIVQ (pH 6.0, 37°C); 0.478 mM for SQNYPIV (pH 6.0, 37°C, wild-type enzyme); 0.484 mM for VKQNYPIVQ (pH 6.0, 37°C); 0.509 mM for VSQNYPVVQ (pH 6.0, 37°C); 0.514 mM for VNQNYPIVQ (pH 6.0, 37°C); 0.524 mM for VAQNYPIVQ (pH 6.0, 37°C); 0.978 mM for VSKNYPIVQ (pH 6.0, 37°C); 1.022 mM for SQNYPIVQ (pH 6.0, 37°C, wild-type enzyme); 1.385 mM for VSQNYPAVQ (pH 6.0, 37°C); 1.502 mM for VSQNYPILQ (pH 6.0, 37°C); 1.573 mM for VSQNYPIRQ (pH 6.0, 37°C); 1.703 mM for VSQNYPIQQ (pH 6.0, 37°C); 1.753 mM for VSQNYPISQ (pH 6.0, 37°C); 1.808 mM for VSQNYPIAQ (pH 6.0, 37°C); 2.9 mM for VSQNYPIEQ (pH 6.0, 37°C)
kcat: 0.0063 s-1 for VSQNYPFVQ (pH 6.0, 37°C); 0.011 s-1 for VSVNYPIVQ (pH 6.0, 37°C); 0.0147 s-1 for VLQNYPIVQ (pH 6.0, 37°C); 0.017 s-1 for VSQKYPIVQ (pH 6.0, 37°C); 0.017 s-1 for QNYPIV (pH 6.0, 37°C, wild-type enzyme); 0.023 s-1 for VSLNYPIVQ (pH 6.0, 37°C); 0.028 s-1 for VMQNYPIVQ (pH 6.0, 37°C); 0.036 s-1 for VSQNYPAVQ (pH 6.0, 37°C); 0.037 s-1 for VSQNLPIVQ (pH 6.0, 37°C); 0.042 s-1 for VKQNYPIVQ (pH 6.0, 37°C); 0.051 s-1 for VSQNMPIVQ (pH 6.0, 37°C); 0.054 s-1 for VSQVYPIVQ (pH 6.0, 37°C); 0.068 s-1 for VSDNYPIVQ (pH 6.0, 37°C); 0.077 s-1 for VNQNYPIVQ (pH 6.0, 37°C); 0.081 s-1 for VSQNYPILQ (pH 6.0, 37°C); 0.087 s-1 for VSQFYPIVQ (pH 6.0, 37°C); 0.094 s-1 for VSQNYPIFQ (pH 6.0, 37°C); 0.1 s-1 for VSGNYPIVQ (pH 6.0, 37°C); 0.101 s-1 for VFQNYPIVQ (pH 6.0, 37°C); 0.124 s-1 for VSQNYPIEQ (pH 6.0, 37°C); 0.15 s-1 for VSQNYPISQ (pH 6.0, 37°C); 0.159 s-1 for SQNYPIVQ (pH 6.0, 37°C, wild-type enzyme); 0.162 s-1 for VSQDYPIVQ (pH 6.0, 37°C); 0.182 s-1 for VSANYPIVQ (pH 6.0, 37°C); 0.183 s-1 for VSQIYPIVQ (pH 6.0, 37°C); 0.183 s-1 for VSFNYPIVQ (pH 6.0, 37°C); 0.185 s-1 for VSQAYPIVQ (pH 6.0, 37°C); 0.209 s-1 for VSQNYPIQQ (pH 6.0, 37°C); 0.241 s-1 for VSQLNYPIVQ (pH 6.0, 37°C); 0.262 s-1 for VAQNYPIVQ (pH 6.0, 37°C); 0.266 s-1 for VSQNYPIIQ (pH 6.0, 37°C); 0.267 s-1 for VSQNYPIAQ (pH 6.0, 37°C); 0.293 s-1 for VSNNYPIVQ (pH 6.0, 37°C); 0.3 s-1 for VSQNYPIRQ (pH 6.0, 37°C); 0.304 s-1 for VSQTYPIVQ (pH 6.0, 37°C); 0.345 s-1 for VSQNYPVVQ (pH 6.0, 37°C); 0.358 s-1 for VSQNYPIKQ (pH 6.0, 37°C); 0.393 s-1 for VTQNYPIVQ (pH 6.0, 37°C); 0.455 s-1 for SQNYPIV (pH 6.0, 37°C, wild-type enzyme); 0.466 s-1 for VSKNYPIVQ (pH 6.0, 37°C); 0.478 s-1 for VISQNYPIVQ (pH 6.0, 37°C); 0.549 s-1 for VVQNYPIVQ (pH 6.0, 37°C); 0.55 s-1 for VSQNYPIVQ (pH 6.0, 37°C, wild-type enzyme); 0.661 s-1 for VSQNYPLVQ (pH 6.0, 37°C); 0.852 s-1 for VSQNYPIV (pH 6.0, 37°C, wild-type enzyme); 2.12 s-1 for VSQNFPIVQ (pH 6.0, 37°C)

Menendez-Arias, L.; Gotte, D.; Oroszlan, S. Moloney murine leukemia virus protease: bacterial expression and characterization of the purified enzyme (1993), Virology, 196, 557-563.
Organisms: Moloney murine leukemia virus
Substrates and products: APQVLPVMHP + H2O -> APQVL + PVMHP; DELILPVKRK + H2O -> DELIL + PVKRK; DSKAFLARDW + H2O -> DSKAF + LARDW; DSKAFLATDW + H2O -> DSKAF + LATDW; LTFTFPVVFMRR + H2O -> LTFTF + PVVFMRR; MSKLLATVVS + H2O -> MSKLL + ATVVS; PKDIFPVTET + H2O -> PKDIF + PVTET; PLQVLTLNIERR + H2O -> PLQVLTL + NIERR; PPAILPIISE + H2O -> PPAIL + PIISE; PRSSLYPALRTP + H2O -> PRSSLY + PALRTP; PRSSLYPALTP + H2O -> PRSSLY + PALTP; PSEEYPIMID + H2O -> PSEEY + PIMID; SDLVLLSAEARR + H2O -> SDLVL + LSAEARR; TQTSLLTLDDQ + H2O -> TQTSLL + TLDDQ; TQTSSLTLDDQ + H2O -> TQTSSL + TLDDQ; TSQAFPLRAG + H2O -> ?; TSQAFPLRAG + H2O -> TSQAF + PLRAG; TSTLLIENSS + H2O -> TSTLL + IENSS; VAQNYPIVQ-NH2 + H2O -> VAQNY + PIVQ-NH2; VFQNYPIVQ-NH2 + H2O -> VFQNY + PIVQ-NH2; VGFAGAMAEAE + H2O -> VGFAG + AMAEAE; VGFAGAMAEAR + H2O -> VGFAG + AMAEAR; VIQNYPIVQ-NH2 + H2O -> VISQNY + PIVQ-NH2; VKQNYPIVQ-NH2 + H2O -> VKQNY + PIVQ-NH2; VLQNYPIVQ-NH2 + H2O -> VLQNY + PIVQ-NH2; VMQNYPIVQ-NH2 + H2O -> VMQNY + PIVQ-NH2; VNQNYPIVQ-NH2 + H2O -> VNQNY + PIVQ-NH2; VQALVLTQ + H2O -> VQAL + VLTQ; VSANYPIVQ-NH2 + H2O -> VSANY + PIVQ-NH2; VSDNYPIVQ-NH2 + H2O -> VSDNY + PIVQ-NH2; VSFNYPIVQ-NH2 + H2O -> VSFNY + PIVQ-NH2; VSGNYPIVQ-NH2 + H2O -> VSGNY + PIVQ-NH2; VSKNYPIVQ-NH2 + H2O -> VSKNY + PIVQ-NH2; VSLNYPIVQ-NH2 + H2O -> VSLNY + PIVQ-NH2; VSNNYPIVQ-NH2 + H2O -> VSNNY + PIVQ-NH2; VSQAYPIVQ-NH2 + H2O -> VSQAY + PIVQ-NH2; VSQDYPIVQ-NH2 + H2O -> VSQDY + PIVQ-NH2; VSQFYPIVQ-NH2 + H2O -> VSQFY + PIVQ-NH2; VSQGYPIVQ-NH2 + H2O -> VSQGY + PIVQ-NH2; VSQIYPIVQ-NH2 + H2O -> VSQIY + PIVQ-NH2; VSQLNYPIVQ-NH2 + H2O -> VSQLY + PIVQ-NH2; VSQNYPAVQ-NH2 + H2O -> VSQNY + PAVQ-NH2; VSQNYPFVQ-NH2 + H2O -> VSQNY + PFVQ-NH2; VSQNYPIAQ-NH2 + H2O -> VSQNY + PIAQ-NH2; VSQNYPIEQ-NH2 + H2O -> VSQNY + PIWQ-NH2; VSQNYPIFQ-NH2 + H2O -> VSQNY + PIFQ-NH2; VSQNYPIIQ-NH2 + H2O -> VSQNY + PIIQ-NH2; VSQNYPIKQ-NH2 + H2O -> VSQNY + PIKQ-NH2; VSQNYPILQ-NH2 + H2O -> VSQNY + PILQ-NH2; VSQNYPIQQ-NH2 + H2O -> VSQNY + PIQQ-NH2; VSQNYPIRQ-NH2 + H2O -> VSQNY + PIRQ-NH2; VSQNYPISQ-NH2 + H2O -> VSQNY + PISQ-NH2; VSQNYPIVQ + H2O -> VSQNY + PIVQ; VSQNYPIVQ-NH2 + H2O -> VSQNY + PIVQ-NH2; VSQNYPLVQ-NH2 + H2O -> VSQNY + PLVQ-NH2; VSQNYPVVQ-NH2 + H2O -> VSQNY + PVVQ-NH2; VSQTYPIVQ-NH2 + H2O -> VSQTY + PIVQ-NH2; VSQVYPIVQ-NH2 + H2O -> VSQVY + PIVQ-NH2; VSVNYPIVQ-NH2 + H2O -> VSVNY + PIVQ-NH2; VTQNYPIVQ-NH2 + H2O -> VTQNY + PIVQ-NH2; VVQNYPIVQ-NH2 + H2O -> VVQNY + PIVQ-NH2
Metals and ions: NaCl (optimal concentration is 3 M)
Inhibitors (-): acetyl-pepstatin A (IC50: 0.025 mM); KH164 (0.062 mM); UK88947 (IC50: 0.0022 mM)
IC50: 0.0022 mM for UK88947 (IC50: 0.0022 mM); 0.025 mM for acetyl-pepstatin A (IC50: 0.025 mM)
KM: 0.0166 mM for PLQVLTLNIERR (pH 6.0, 37°C); 0.0192 mM for LTFTFPVVFMRR (pH 6.0, 37°C); 0.0242 mM for VQALVLTQ (pH 6.0, 37°C); 0.0299 mM for MSKLLATVVS (pH 6.0, 37°C); 0.039 mM for PPAILPIISE (pH 6.0, 37°C); 0.0435 mM for SDLVLLSAEARR (pH 6.0, 37°C); 0.0445 mM for TQTSLLTLDDQ (pH 6.0, 37°C); 0.068 mM for TSTLLIENSS (pH 6.0, 37°C); 0.0804 mM for PRSSLYPALTP (pH 6.0, 37°C); 0.0846 mM for DELILPVKRK (pH 6.0, 37°C); 0.098 mM for TSQAFPLRAG (pH 6.0, 37°C); 0.121 mM for PSEEYPIMID (pH 6.0, 37°C); 0.15 mM for APQVLPVMHP (pH 6.0, 37°C); 0.166 mM for VGFAGAMAEAR (pH 6.0, 37°C); 0.2 mM for DSKAFLATDW (pH 6.0, 37°C); 0.261 mM for VSQNYPIVQ; 0.51 mM for PKDIFPVTET (pH 6.0, 37°C)
kcat: 0.061 s-1 for SDLVLLSAEARR (pH 6.0, 37°C); 0.07 s-1 for PLQVLTLNIERR (pH 6.0, 37°C); 0.08 s-1 for VGFAGAMAEAR (pH 6.0, 37°C); 0.0882 s-1 for LTFTFPVVFMRR (pH 6.0, 37°C); 0.0963 s-1 for APQVLPVMHP (pH 6.0, 37°C); 0.114 s-1 for PPAILPIISE (pH 6.0, 37°C); 0.114 s-1 for TQTSSLTLDDQ (pH 6.0, 37°C); 0.164 s-1 for PRSSLYPALTP (pH 6.0, 37°C); 0.209 s-1 for DELILPVKRK (pH 6.0, 37°C); 0.237 s-1 for DSKAFLATDW (pH 6.0, 37°C); 0.279 s-1 for VQALVLTQ (pH 6.0, 37°C); 0.294 s-1 for TSTLLIENSS (pH 6.0, 37°C); 0.415 s-1 for PSEEYPIMID (pH 6.0, 37°C); 0.439 s-1 for MSKLLATVVS (pH 6.0, 37°C); 0.55 s-1 for VSQNYPIVQ (pH 6.0, 37°C, wild-type enzyme); 0.714 s-1 for TSQAFPLRAG (pH 6.0, 37°C); 1.27 s-1 for PKDIFPVTET (pH 6.0, 37°C)
pH optimum: 6 (recombinant enzyme)
pH range: 4.3-7.5 (pH 4.3: about 60% of maximal activity, pH 7.5: about 40% of maximal activity, recombinant enzyme)
Cloning: cloned into the prokaryotic expression vector pGEX-2T, expression in fusion with the glutathione S-transferase from Schistosoma japonicum
Purification: recombinant enzyme in fusion with the glutathione S-transferase from Schistosoma japonicum

Bagossi, P.; Sperka, T.; Feher, A.; Kadas, J.; Zahuczky, G.; Miklossy, G.; Boross, P.; Toezser, J. Amino acid preferences for a critical substrate binding subsite of retroviral proteases in type 1 cleavage sites (2005), J. Virol., 79, 4213-4218.
Organisms: Moloney murine leukemia virus
Protein: MMLV, belongs to the gamma-retrovirus group
Reaction and mechanism: processing of viral polyprotein. The retroviral protease is essential for virus replication, by processing of viral Gag and Gag-Pol polyproteins (structure-based molecular modeling of reaction mechanism and substrate binding)
Substrates and products: study of influence of the P2 position residue on cleavage site specificity, overview; Val-Ser-Gln-Ala-Tyr-Pro-Ile-Val-Gln + H2O -> Val-Ser-Gln-Ala-Tyr + Pro-Ile-Val-Gln; Val-Ser-Gln-Asn-Tyr-Pro-Ile-Val-Gln + H2O -> Val-Ser-Gln-Asn-Tyr + Pro-Ile-Val-Gln; Val-Ser-Gln-Cys-Tyr-Pro-Ile-Val-Gln + H2O -> Val-Ser-Gln-Cys-Tyr + Pro-Ile-Val-Gln; Val-Ser-Gln-Gly-Tyr-Pro-Ile-Val-Gln + H2O -> Val-Ser-Gln-Gly-Tyr + Pro-Ile-Val-Gln; Val-Ser-Gln-Ile-Tyr-Pro-Ile-Val-Gln + H2O -> Val-Ser-Gln-Ile-Tyr + Pro-Ile-Val-Gln; Val-Ser-Gln-Leu-Tyr-Pro-Ile-Val-Gln + H2O -> Val-Ser-Gln-Leu-Tyr + Pro-Ile-Val-Gln; Val-Ser-Gln-Phe-Tyr-Pro-Ile-Val-Gln + H2O -> Val-Ser-Gln-Phe-Tyr + Pro-Ile-Val-Gln; Val-Ser-Gln-Thr-Tyr-Pro-Ile-Val-Gln + H2O -> Val-Ser-Gln-Thr-Tyr + Pro-Ile-Val-Gln; Val-Ser-Gln-Val-Tyr-Pro-Ile-Val-Gln + H2O -> Val-Ser-Gln-Val-Tyr + Pro-Ile-Val-Gln
Subunits: structure molecular modeling, S2 subsite sequence comparison
pH optimum: 5.6 (assay at)
Temperature optimum: 37 °C (assay at)
Cloning: expression as His-tagged maltose-binding protein fusion enzyme in Escherichia coli, phylogenetic tree
Purification: expression as His-tagged maltose-binding protein fusion enzyme from Escherichia coli, the fusion protein is cleaved off
Names used: MMLV protease

Menendez-Arias, L.; Tozser, J.; Oroszlan, S. Moloney murine leukemia virus retropepsin (2004), Handbook of Proteolytic Enzymes (Barrett, J. ; Rawlings, N. D. ; Woessner, J. F. , eds. ), 1, 176-178.
Organisms: Moloney murine leukemia virus
Protein: Moloney MLV
Reaction and mechanism: processing of viral polyprotein. The retroviral protease is essential for virus replication, by processing of viral Gag and Gag-Pol polyproteins (substrate binding pocket residues are His37, Val39, and Ala57)
Natural substrates and products: Gag polyprotein + H2O -> ? (processing to mature proteins, autolysis of the retropepsin); Gag-Pol polyprotein + H2O -> ? (processing to mature proteins, autolysis of the retropepsin)
Substrates and products: Gag polyprotein + H2O -> ?; Gag-Pol polyprotein + H2O -> ?; cleavage site and substrate specificity, overview; VSQNYPIVQ + H2O -> VSQNY + PIVQ (a HIV-1 retropepsin substrate)
Metals and ions: NaCl (activates, optimal at 3 M)
KM: kinetic analysis; 0.261 mM for VSQNYPIVQ
kcat: 0.55 s-1 for VSQNYPIVQ (pH 6.0, 37°C)
Post-translational modification: proteolytic modification (the enzyme performs autolytic processing of precursor protein)
Subunits: dimer (2 * 13315, sequence calculation, homodimer, structure molecular modeling)
Molecular weight: 13315 Da (2 * 13315, sequence calculation, homodimer, structure molecular modeling)
pH optimum: 6
Temperature optimum: 37 °C
Cloning: expression in Escherichia coli fused to TrpE or to glutathione S-transferase from Schistosoma japonicum
Purification: native enzyme partially, recombinant enzyme to homogeneity from Escherichia coli
Names used: MLV protease; MLV retropepsin; Moloney MLV retropepsin; Moloney murine leukemia virus retropepsin; the enzyme belongs to the A2 peptidase family

Feher, A.; Boross, P.; Sperka, T.; Miklossy, G.; Kadas, J.; Bagossi, P.; Oroszlan, S.; Weber, I.T.; Toezser, J. Characterization of the murine leukemia virus protease and its comparison with the human immunodeficiency virus type 1 protease (2006), J. Gen. Virol., 87, 1321-1330.
Organisms: Moloney murine leukemia virus, Moloney murine leukemia virus MLV
Protein: MLV [Moloney murine leukemia virus, Moloney murine leukemia virus MLV]
Natural substrates and products: Gag polyprotein + H2O -> ? (processing to mature proteins, autolysis of the retropepsin) [Moloney murine leukemia virus]
Substrates and products: Arg-Glu(EDANS)-Ser-Gln-Ala-Phe-Pro-Leu-Arg-Ala-Lys(dansyl)-Arg-OH + H2O -> Arg-Glu(EDANS)-Ser-Gln-Ala-Phe + Pro-Leu-Arg-Ala-Lys(dansyl)-Arg-OH (fluorescent substrate, contains a p12/CA cleavage site) [Moloney murine leukemia virus]; Gag polyprotein + H2O -> ? (autolysis of the retropepsin from the precursor protein) [Moloney murine leukemia virus]; Lys-Ala-Arg-Val-Nle-Phe(4-nitro)-Glu-Ala-Nle-amide + H2O -> ? (commercial chromogenic substrate) [Moloney murine leukemia virus]; activity of recombinant enzyme with recombinant Gag protein fragments, overview [Moloney murine leukemia virus, Moloney murine leukemia virus MLV]; MSKLLATVVS + H2O -> MSKLL + ATVVS (contains a CA/NC cleavage site) [Moloney murine leukemia virus, Moloney murine leukemia virus MLV]; PLQVLTLNIERR + H2O -> PLQVL + TLNIERR (contains a PR/RT cleavage site) [Moloney murine leukemia virus]; PRSSLYPALTP + H2O -> PRSSLY + PALTP (contains a MA/p12 cleavage site, low activity) [Moloney murine leukemia virus]; TQTSLLIENSS + H2O -> TQTSLL + IENSS (contains a NC/PR cleavage site) [Moloney murine leukemia virus]; TSQAFPLRAG + H2O -> TSQAF + PLRAG (contains a p12/CA cleavage site, low activity) [Moloney murine leukemia virus, Moloney murine leukemia virus MLV]; TSTLLIENSS + H2O -> TSTLL + IENSS (contains a RT/IN cleavage site) [Moloney murine leukemia virus, Moloney murine leukemia virus MLV]; VQALVLTQ + H2O -> VQAL + VLTQ (contains a p12E/p2E cleavage site) [Moloney murine leukemia virus, Moloney murine leukemia virus MLV]
Inhibitors (-): amprenavir [Moloney murine leukemia virus]; DMP323 [Moloney murine leukemia virus]; indinavir [Moloney murine leukemia virus]; KH-164 [Moloney murine leukemia virus]; inhibition profile [Moloney murine leukemia virus]; nelfinavir [Moloney murine leukemia virus]; ritonavir [Moloney murine leukemia virus]; saquinavir [Moloney murine leukemia virus]
Ki: 0.00000014 mM for DMP323 (pH 5.6, 37°C, recombinant enzyme) [Moloney murine leukemia virus]; 0.00000021 mM for indinavir (pH 5.6, 37°C, recombinant enzyme) [Moloney murine leukemia virus]; 0.00000041 mM for ritonavir (pH 5.6, 37°C, recombinant enzyme) [Moloney murine leukemia virus]; 0.0000019 mM for KH-164 (pH 5.6, 37°C, recombinant enzyme) [Moloney murine leukemia virus]; 0.000002 mM for nelfinavir (pH 5.6, 37°C, recombinant enzyme) [Moloney murine leukemia virus]; 0.000028 mM for saquinavir (pH 5.6, 37°C, recombinant enzyme) [Moloney murine leukemia virus]
KM: 0.03 mM for TSTLLIENSS (pH 5.6, 37°C, recombinant enzyme) [Moloney murine leukemia virus]; 0.04 mM for VQALVLTQ (pH 5.6, 37°C, recombinant enzyme) [Moloney murine leukemia virus]; 0.05 mM for MSKLLATVVS (pH 5.6, 37°C, recombinant enzyme) [Moloney murine leukemia virus]; 0.05 mM for TQTSLLIENSS (pH 5.6, 37°C, recombinant enzyme) [Moloney murine leukemia virus]; 0.22 mM for TSQAFPLRAG (pH 5.6, 37°C, recombinant enzyme) [Moloney murine leukemia virus]; 0.26 mM for PRSSLYPALTP (pH 5.6, 37°C, recombinant enzyme) [Moloney murine leukemia virus]
kcat: 0.027 s-1 for Arg-Glu(EDANS)-Ser-Gln-Ala-Phe-Pro-Leu-Arg-Ala-Lys(dansyl)-Arg-OH (pH 5.6, 37°C, recombinant enzyme) [Moloney murine leukemia virus]; 0.12 s-1 for TQTSLLIENSS (pH 5.6, 37°C, recombinant enzyme) [Moloney murine leukemia virus]; 0.17 s-1 for TSTLLIENSS (pH 5.6, 37°C, recombinant enzyme) [Moloney murine leukemia virus]; 0.29 s-1 for MSKLLATVVS (pH 5.6, 37°C, recombinant enzyme) [Moloney murine leukemia virus]; 0.35 s-1 for VQALVLTQ (pH 5.6, 37°C, recombinant enzyme) [Moloney murine leukemia virus]; 0.38 s-1 for TSQAFPLRAG (pH 5.6, 37°C, recombinant enzyme) [Moloney murine leukemia virus]; 0.53 s-1 for PRSSLYPALTP (pH 5.6, 37°C, recombinant enzyme) [Moloney murine leukemia virus]
Variants: construction of truncation mutant protein Gag_DELTA1 [Moloney murine leukemia virus]
pH optimum: 5 [Moloney murine leukemia virus]
Temperature optimum: 37 °C (assay at) [Moloney murine leukemia virus]
Cloning: expression of the enzyme with C-terminal GGSIEGR [Moloney murine leukemia virus]
Purification: by acetobne precipitation and extraction, overview, recombinnat enzyme with C-terminal GGSIEGR [Moloney murine leukemia virus]
Names used: MLV PR [Moloney murine leukemia virus]; murine leukemia virus protease [Moloney murine leukemia virus]

Feher, A.; Boross, P.; Sperka, T.; Oroszlan, S.; Toezser, J. Expression of the murine leukemia virus protease in fusion with maltose-binding protein in Escherichia coli (2004), Protein Expr. Purif., 35, 62-68.
Organisms: murine leukemia virus, murine leukemia virus MLV
Protein: MLV [murine leukemia virus, murine leukemia virus MLV]
Substrates and products: the enzyme is active with the peptide representing the HIV-1 reverse transcriptase/integrase cleavage site, kinetics [murine leukemia virus, murine leukemia virus MLV]
Specific activity: 0.00054 µmol/min/mg (purified recombinant non-tagged enzyme) [murine leukemia virus]; 0.00112 µmol/min/mg (purified recombinant His-tagged enzyme) [murine leukemia virus]
Variants: D32A (construction of an active site mutant which is inactive and more stable to degradation during recombinant expression and purification) [murine leukemia virus]
Molecular weight: 14100 Da (purified recombinant enzyme, MALDI-TOF mass spectrometry) [murine leukemia virus]
pH optimum: 5.6 (assay at) [murine leukemia virus]
Temperature optimum: 37 °C (assay at) [murine leukemia virus]
Cloning: expression as His-tagged maltose-binding protein fusion protein in Escherichia coli strains DH5alpha, CAG597, and BL21, optimization of the expression method to diminish protein degradation, overview, expression of His-tagged mutant D32A [murine leukemia virus]
Purification: recombinant maltose-binding protein fusion enzyme from Escherichia coli strains DH5alpha and BL21, with or without His-tag, by amylose or nickel affinity chromatography, the fusion protein is cleaved of by factor Xa followed by cation exchange chromatography, non-His-tagged MBP-fusion-enzyme 2.6fold and His-tagged MBP-fusion enzyme 16.6fold to homogeneity, optimization of the purification method to diminish protein degradation, overview [murine leukemia virus]
Names used: murine leukemia virus protease [murine leukemia virus]

Abudu, A.; Takaori-Kondo, A.; Izumi, T.; Shirakawa, K.; Kobayashi, M.; Sasada, A.; Fukunaga, K.; Uchiyama, T. Murine retrovirus escapes from murine APOBEC3 via two distinct novel mechanisms (2006), Curr. Biol., 16, 1565-1570.
Organisms: murine leukemia virus
Substrates and products: APOBEC3 (A3G) + H2O -> ? (viral protease cleaves antiviral host factor APOBEC3 (A3) after maturation of virions in mice and thereby escapes from its antiviral activity)
Inhibitors (-): amprenavir; atazanavir
Names used: viral protease; vPR

Schneider, W.M.; Zheng, H.; Cote, M.L.; Roth, M.J. The MuLV 4070A G541R Env mutation decreases the stability and alters the conformation of the TM ectodomain (2008), Virology, 371, 165-174.
Organisms: Moloney murine leukemia virus
Variants: G541R (size exclusion chromatography shows that the multimerization properties are similar among expressed wild-type and mutant ectodomain peptides. Circular dichroism measurements reveal decreased thermal stability of the G541R mutant as compared to wild-type. The G541R mutant also renders the peptide more susceptible to Lys-C protease cleavage. A monoclonal antibody does not bind to the G541R mutant peptide, suggesting a structural difference from wild-type)
Cloning: tansmembrane ectodomain of of MuLV is expressed as a His-tagged fusion protein in Escherichia coli
Names used: MuLV 4070A

Eizert, H.; Bander, P.; Bagossi, P.; Sperka, T.; Miklossy, G.; Boross, P.; Weber, I.T.; Toezser, J. Amino acid preferences of retroviral proteases for amino-terminal positions in a type 1 cleavage site (2008), J. Virol., 82, 10111-10117.
Organisms: Moloney murine leukemia virus
Substrates and products: VDQNYPIVQ + H2O -> VDQNY + PIVQ (medium-sized polar residues (Ser, Thr, and Asp) are preferred at position P4); VSQNAPIVQ + H2O -> VSQNA + PIVQ (Phe, Tyr, Leu or Met, Ala in order of decreasing efficiency, at position P1); VSQNFPIVQ + H2O -> VSQNF + PIVQ (Phe, Tyr, Leu or Met, Ala in order of decreasing efficiency, at position P1); VSQNLPIVQ + H2O -> VSQNL + PIVQ (Phe, Tyr, Leu or Met, Ala in order of decreasing efficiency, at position P1); VSQNMPIVQ + H2O -> VSQNM + PIVQ (Phe, Tyr, Leu or Met, Ala in order of decreasing efficiency, at position P1); VSQNYPIVQ + H2O -> VSQNY + PIVQ (medium-sized polar residues (Ser, Thr, and Asp) are preferred at position P4); VSQNYPIVQ + H2O -> VSQNY + PIVQ (Phe, Tyr, Leu or Met, Ala in order of decreasing efficiency, at position P1); VTQNYPIVQ + H2O -> VTQNY + PIVQ (medium-sized polar residues (Ser, Thr, and Asp) are preferred at position P4)

Furukawa, A.; Okamura, H.; Morishita, R.; Matsunaga, S.; Kobayashi, N.; Ikegami, T.; Kodaki, T.; Takaori-Kondo, A.; Ryo, A.; Nagata, T.; Katahira, M. NMR study of xenotropic murine leukemia virus-related virus protease in a complex with amprenavir (2012), Biochem. Biophys. Res. Commun., 425, 284-289.
Organisms: Xenotropic MuLV-related virus, Xenotropic MuLV-related virus isolate VP62
Protein: gag-pol (A1Z651) (Gag-Pol polyprotein) [Xenotropic MuLV-related virus, Xenotropic MuLV-related virus isolate VP62]
Inhibitors (-): amprenavir (NMR structural analysis of recombinant protease in complex with amprenavir. One amprenavir molecule binds to one protease dimer. Intermolecular NOE signals between amprenavir and either the methyl groups of A35, V39, V54, A57, L83 and L92 or the aromatic ring of Y90 can be identified. The structural heterogeneity induced by the asymmetry of the binding of amprenavir to the protease dimer is transmitted to distant regions) [Xenotropic MuLV-related virus]

Matsunaga, S.; Sawasaki, T.; Ode, H.; Morishita, R.; Furukawa, A.; Sakuma, R.; Sugiura, W.; Sato, H.; Katahira, M.; Takaori-Kondo, A.; Yamamoto, N.; Ryo, A. Molecular and enzymatic characterization of XMRV protease by a cell-free proteolytic analysis (2012), J. Proteomics, 75, 4863-4873.
Organisms: Xenotropic MuLV-related virus VP62
Protein: gag-pol (A1Z651) (GAG-POL protein)
Substrates and products: FLAG-pr55Gag + H2O -> ?; human tumor suppressor protein ARL11 + H2O -> ?; human tumor suppressor protein BAX + H2O -> ?; human tumor suppressor protein DKK3 + H2O -> ?; human tumor suppressor protein PTEN + H2O -> ?
Inhibitors (-): amprenavir (catalytic activity of XMRV protease is selectively blocked by the HIV protease inhibitor, amprenavir, 13.9% residual activity at 1 microM)
Variants: A57V (99.7% of wild-type activity, 26.6% residual activity in presence of 1 microM amprenavir); K61L (10.3% of wild-type activity, 95% residual activity in presence of 1 microM amprenavir); V39I (23.5% of wild-type activity, 53% residual activity in presence of 1 microM amprenavir); V39I/A57V (27% of wild-type activity, no residual activity in presence of 1 microM amprenavir); Y90A/L92V (15.6% of wild-type activity, 81.7% residual activity in presence of 1 microM amprenavir)
Subunits: x * 17000 and x * 14000, SDS-PAGE, corresponding to the expected mobility of the full-length protease and the truncated form by auto-cleavage of the flanking 20 amino acids at both ends
Molecular weight: 14000 Da (x * 17000 and x * 14000, SDS-PAGE, corresponding to the expected mobility of the full-length protease and the truncated form by auto-cleavage of the flanking 20 amino acids at both ends); 17000 Da (x * 17000 and x * 14000, SDS-PAGE, corresponding to the expected mobility of the full-length protease and the truncated form by auto-cleavage of the flanking 20 amino acids at both ends)
Crystal structure: homology modeling of protease in complex with amprenavir. The amino acids at the active site of HIV-1, HTLV proteases and those likely to be at the active site of XMRV protease are comparatively conserved. Amprenavir interacts with residue Asp32 of the catalytic domain, and also contacts the residues Val39, Lys61, Tyr90, and Leu92. A water molecule would intermediate interactions between amprenavir and Ala57
Cloning: expression in wheat-germ cell-free system
Application: analysis (development of an in vitro enzymatic assay system to characterize XMRV protease-mediated cleavage of host-cell proteins)